anthranilate synthase/phosphoribosyltransferase
KEGG ortholog K13497
Symbol: trpGD
EC: 4.1.3.27, 2.4.2.18

## Reactions catalysed
  Chorismate + Ammonia <=> Anthranilate + Pyruvate + H2O (R00985)
  Chorismate + L-Glutamine <=> Anthranilate + Pyruvate + L-Glutamate (R00986)
  N-(5-Phospho-D-ribosyl)anthranilate + Diphosphate <=> Anthranilate + 5-Phospho-alpha-D-ribose 1-diphosphate (R01073)

## Pathways
  Phenylalanine, tyrosine and tryptophan biosynthesis (map00400)
  Metabolic pathways (map01100)
  Biosynthesis of secondary metabolites (map01110)
  Biosynthesis of amino acids (map01230)

## Modules
  Tryptophan biosynthesis, chorismate => tryptophan (M00023)

## Functional classification
  Enzymes > 2. Transferases > 2.4  Glycosyltransferases > 2.4.2  Pentosyltransferases > 2.4.2.18  anthranilate phosphoribosyltransferase
  Enzymes > 4. Lyases > 4.1  Carbon-carbon lyases > 4.1.3  Oxo-acid-lyases > 4.1.3.27  anthranilate synthase

## Genes in model organisms
  Escherichia coli K-12 MG1655: trpD

## Cross-references
  COG: COG0512 COG0547
  GO: 0004049 0004048

## References
  Miozzari GF and Yanofsky C. Gene fusion during the evolution of the tryptophan operon in enterobacteriaceae. Nature 277:486-9 (1979) PMID:368647
